# IL2R A/B/G
Organism: Homo sapiens

Ligands in cell-cell communication lists:
- interleukin 2 (IL2): listed by Kirouac 2010